manganese chloride
Octopus vulgaris, Comparative Toxicogenomics Database, MeSH C025340

Manganese chloride affects the activity of protein:
- CAT (PMID 25705660)

Effects on cell and tissue processes:
- manganese chloride results in increased glutathione transferase activity (PMID 25705660)
- manganese chloride results in increased superoxide dismutase activity (PMID 25705660)
